# SORBS2 (sorbin and SH3 domain containing 2)

Organism: Homo sapiens
Source: PhosphoSitePlus regulatory sites

Modified sites with a known effect (6):
- Y50 phosphorylation: AVSPMSYyQRPFSPS | function: protein conformation | note: reduced self-interaction | PMID 24475245
- Y59 phosphorylation: RPFSPSAySLPASLN | function: protein conformation | note: reduced self-interaction | PMID 24475245
- Y164 phosphorylation: PDDDTDMyNTPYTYN | function: protein conformation | note: reduced self-interaction | PMID 24475245
- Y175 phosphorylation: YTYNAGLyNPPYSAQ | function: protein conformation | note: reduced self-interaction | PMID 24475245
- S259 phosphorylation: DFRKRRKsEPAVGPP | function: molecular association, regulation; intracellular localization | process: cytoskeletal reorganization | protein binding: 14-3-3 zeta (induced); ACTN1 (disrupted) | note: ArgBP2 is down-regulated in some aggressively metastatic cancers | PMID 25429109
- Y573 phosphorylation: NTKGAEDyPDPPIPH | function: protein conformation | note: reduced self-interaction | PMID 24475245

Protein type: Adaptor/scaffold; Motility/polarity/chemotaxis
UniProt: O94875
